CoA + GTP + Succinic acid = Succinyl-CoA + GDP + Orthophosphate ( Citrate cycle )
Source: INOH, through Pathway Commons. Organism: Homo sapiens.
Genes (2): SUCLG1, SUCLG2
Small molecules (4): Orthophosphate; coenzyme A; succinic acid; succinyl-CoA
The pairs below are inferred automatically from reactions and complexes. Any citations are for those, not for the pair itself. Where INOH names a whole class, such as kinases, every member is listed, tested or not.

Relations between its molecules:
- Each of coenzyme A, succinyl-CoA, succinic acid is consumed under control of SUCLG1, SUCLG2.
- Each of coenzyme A, succinic acid is used to produce succinyl-CoA.
- succinyl-CoA is used to produce coenzyme A, succinic acid.
- Each of SUCLG1, SUCLG2 controls production of coenzyme A, succinic acid, succinyl-CoA.
- Orthophosphate reacts with succinyl-CoA.
- coenzyme A reacts with succinic acid.